Equation: L-quinate + a quinone = 3-dehydroquinate + a quinol
Participants:
- L-quinate [(−)-quinate]: CHEBI:29751; formula C7H11O6, charge -1; SMILES O=C([O-])[C@]1(O)C[C@@H](O)[C@@H](O)[C@H](O)C1
- a quinone [1,4-benzoquinones]: CHEBI:132124; formula C6O2R4, charge 0; SMILES [1*]C1=C([2*])C(=O)C([3*])=C([4*])C1=O
- 3-dehydroquinate: CHEBI:32364; formula C7H9O6, charge -1; SMILES O=C1C[C@@](O)(C(=O)[O-])C[C@@H](O)[C@@H]1O
- a quinol [hydroquinones]: CHEBI:24646; formula C6H2O2R4, charge 0; SMILES [1*]c1c([2*])c(O)c([3*])c([4*])c1O
Reaction SMILES (left to right): O=C([O-])[C@]1(O)C[C@@H](O)[C@@H](O)[C@H](O)C1.[1*]C1=C([2*])C(=O)C([3*])=C([4*])C1=O>>O=C1C[C@@](O)(C(=O)[O-])C[C@@H](O)[C@@H]1O.[1*]C1=C(O)C([4*])=C([3*])C(O)=C1[2*]
Status: approved, chemically balanced.

Enzymes curated in Swiss-Prot (2 proteins, 2 organisms):
- Acinetobacter baylyi (strain ATCC 33305 / BD413 / ADP1): quiA (Q59086)
- Xanthomonas campestris pv. juglandis (Xanthomonas arboricola pv. juglandis): qumA (Q9XD78)

Literature: PMID:3044290, PMID:15598527, PMID:14586099

Enzyme classification: EC 1.1.5.8, quinate/shikimate dehydrogenase (quinone)
Gene Ontology function: GO:0047519 quinate dehydrogenase (quinone) activity
Cross-references: MetaCyc 1.1.99.25-RXN; KEGG R01873
Rhea entry RHEA:23672.
